Organism: Shewanella baltica OS155
Source: RegPrecise 3
Regulator type: Transcription factor
Regulation mode: repressor
Size: 4 genes in 3 operons
Method: comparative genomics reconstruction; positions are relative to the first gene's start codon

Regulated operons:
- scrP. Site: AACTTAATCGATTAAGTT at -88 (score 7.1). Genes: scrP (Sbal_4288): Sucrose phosphorylase (EC 2.4.1.7).
- scrT. Site: AACTTAATCGATTAAGTT at -190 (score 7.1). Genes: scrT (Sbal_4287): Predicted sucrose permease, MFS family, FucP subfamily.
- omp(Scr)-scrK. Site: AACTTAATCGATTAAGTT at -143 (score 7.1). Genes: omp(Scr) (Sbal_4286): Predicted sucrose-specific TonB-dependent receptor; scrK (Sbal_4285): Fructokinase (EC 2.7.1.4).

Regulon: ScrR regulon
Biological process: Sucrose utilization
Effector: Sucrose
Regulator family: LacI
Regulator locus tag: Sbal_4294
Regulog: ScrR - Shewanellaceae
